Regulator: IDH2
Type: protein
Organism: Homo sapiens
Identifier: P48735
Protein name: Isocitrate dehydrogenase [NADP], mitochondrial

Targets:
IDH2 down-regulates the quantity of D-threo-isocitrate(3-) (small molecule). PMID 26178471
IDH2 up-regulates the quantity of 2-oxoglutarate(2-) (small molecule) by chemical modification. PMID 26178471, PMID 29090344